Possible Mus musculus genes, matched automatically to the figure's text: Tpr, Syk, Dusp3, Plcg2

Caption: Proposed model depicting cross-talk between Gq-coupled GPCRs and CLEC-2 pathways. CLEC-2 activation by rhodocytin leads to initial signaling downstream of CLEC-2 resulting in thromboxane generation and secretion of ADP. TxA2 and ADP activate the Gqpathway, resulting in the activation of PKCα, which in turn can activate SFKs possibly through direct phosphorylation at Ser-12. PKCα can also regulate Syk directly, via phosphorylation on Ser-297 site, or indirectly, via activation of DUSP3 and/or inhibition of TULA-2 phosphatase. The activated SFKs or Syk can contribute and thereby potentiate the initial CLEC-2 signaling. The green arrows represent positive regulation, and red lines represent negative regulation.
Paper: Gq pathway regulates proximal C-type lectin-like receptor-2 (CLEC-2) signaling in platelets. Rachit Badolia, et al. J Biol Chem. 2017 Sep 1;292(35):14516-14531. PMC5582844, F7
Pathway figure: Proposed model depicting cross-talk between Gq-coupled GPCRs and CLEC-2 pathways
